# N-Trimethyl-2-aminoethylphosphonate
KEGG compound C06459
Also called: 2-Trimethylaminoethylphosphonate

Properties:
Formula: C5H15NO3P
Exact mass: 168.0790
Mol weight: 168.15

Reactions:
CTP + N-Trimethyl-2-aminoethylphosphonate <=> Diphosphate + CMP-N-trimethyl-2-aminoethylphosphonate (R02590, EC 2.7.7.15)
N-Dimethyl-2-aminoethylphosphonate + Activated methyl group <=> N-Trimethyl-2-aminoethylphosphonate (R02592)

Pathways:
Phosphonate and phosphinate metabolism (map00440)
Metabolic pathways (map01100)

Cross-references:
PubChem: 8691
ChEBI: 7347
PDB-CCD: KVV[PDBj]
J-GLOBAL: J431.384D
